# SYD-associated SWI/SNF ATP-dependent chromatin remodeling complex
Organism: Arabidopsis thaliana
Complex Portal accession: CPX-7726
Also called: CHR3-associated SWI/SNF ATP-dependent chromatin remodeling complex; SAS complex

An ATP-dependent chromatin remodeling complex which is recruited to promoters and enhancers of target genes in cells and alters chromatin structure by altering DNA-histone contacts within a nucleosome, leading eventually to a change in nucleosome position, thus facilitating or repressing binding of gene-specific transcription factors. The complex binds between the transcription start site flanking regions to the upstream distal region of protein-coding genes and lacks any known readers of active histone modifications.

Properties: The complex contains a number of paralogous gene products so may represent multiple complex variants.

Gene Ontology: nucleus (GO:0005634); ATP-dependent chromatin remodeler activity (GO:0140658); SWI/SNF complex (GO:0016514); epigenetic regulation of gene expression (GO:0040029)

Components:
- SYD (Chromatin structure-remodeling complex protein SYD, UniProt F4IHS2)
- At5g07970 (UniProt Q0WWS7)
- ARP4 (Actin-related protein 4, UniProt Q84M92)
- At4g22320 (UniProt Q8GYJ0)
- ARP7 (Actin-related protein 7, UniProt Q8L4Y5)
- GIF1 (GRF1-interacting factor 1, UniProt Q8L8A5)
- SWI3D (SWI/SNF complex subunit SWI3D, UniProt Q8VY05)
- GIF3 (GRF1-interacting factor 3, UniProt Q93VH6)
- At5g07940 (UniProt Q9FF08)
- MCO15.16 (UniProt Q9FLP2)
- At5g14170 (SWI/SNF complex component SNF12 homolog, UniProt Q9FMT4)
- LFR (Armadillo repeat-containing protein LFR, UniProt Q9LS90)
- GIF2 (GRF1-interacting factor 2, UniProt Q9MAL9)
- At5g07980 (UniProt Q9SD86)

EC: 3.6.4
Evidence: biological system reconstruction evidence based on inference from background scientific knowledge used in manual assertion (ECO:0005547)
References: PMID 36471048